A mathematical model


Rules and equations
- y = {0 if time < 0; 0 if time >= 0 and time < 1; 2 if time >= 1 and time < 2; 1 if time >= 2 and time < 3; 1.5 if time >= 3 and time < 4; 2.5 if time >= 4 and time < 5; 3.5 if time >= 5; otherwise 0}
- z = {10 if time < 0; 10 if time >= 0 and time < 1; 5 if time >= 1 and time < 2; 2.5 if time >= 2 and time < 3; 1.25 if time >= 3 and time < 4; 0.6 if time >= 4 and time < 5; 0.3 if time >= 5; otherwise 0}

This is Interpolation_constant (SBML model, repository matthiaskoenig/sbmlutils).



Data interpolator
Description
This is a SBML submodel for interpolation of spreadsheet data.
This file has been produced by Matthias Koenig.
Copyright © 2016-2020 sbmlutils.
Redistribution and use of any part of this model, with or without modification, are permitted provided that the following conditions are met:
Redistributions of this SBML file must retain the above copyright notice, this list of conditions and the following disclaimer.
Redistributions in a different form must reproduce the above copyright notice, this list of conditions and the following disclaimer in the documentation and/or other materials provided with the distribution.